# Cephalothin sodium (USP)
KEGG drug D00907
Also called: Cefalotin sodium (JP19); Keflin (TN)

Properties
  Formula: C16H15N2O6S2. Na
  Exact mass: 418.0269
  Mol weight: 418.42

Efficacy
  Antibacterial, Cell wall biosynthesis inhibitor

Targets
  penicillin binding protein

Pathways of the targets
  Peptidoglycan biosynthesis (ko00550)

Class
  Antibacterial
  DG01710  beta-Lactam antibiotic
  DG01714  Cephalosporin skeleton group
  DG01488  Cephem
  DG01774  First-generation cephalosporin

Classification
  Anatomical Therapeutic Chemical (ATC) classification > J ANTIINFECTIVES FOR SYSTEMIC USE > J01 ANTIBACTERIALS FOR SYSTEMIC USE > J01D OTHER BETA-LACTAM ANTIBACTERIALS > J01DB First-generation cephalosporins > J01DB03 Cefalotin
  Therapeutic category of drugs in Japan > 6  Agents against pathologic organisms and parasites > 61  Antibiotics > 613  Acting mainly on gram-positive and gram-negative bacteria > 6132  Cephem antibioitics
  Drug groups > Antibacterial > DG01710  beta-Lactam antibiotic > DG01714  Cephalosporin skeleton group > DG01488  Cephem > DG00549  Cefalotin
  Drug groups > Antibacterial > DG01774  First-generation cephalosporin > DG00549  Cefalotin
  Drug classes > Antibacterial > DG01488  Cephem
  Antimicrobials > Antibacterials > Cell wall biosynthesis inhibitor, beta-lactam > First-generation cephalosporin
  Drugs listed in the Japanese Pharmacopoeia > Chemicals

Comment
  Same as: C08100
  Therapeutic category: 6132
  ATC code: J01DB03
  Chemical structure group: DG00549
  Product (DG00549): D00907<JP>

Cross-references
  CAS: 58-71-9
  PubChem: 7847970
  ChEBI: 3542
  LigandBox: D00907
  J-GLOBAL: J66.407C
